# Arginyl aminopeptidase
Class: enzyme
Family: M1: Aminopeptidase N
Genes: human RNPEP; mouse Rnpep; rat Rnpep

Ligands:
1. Lys-thiol (inhibitor, inhibition; pKi 9.1; PMID 3111463)